Organism: Mus musculus
Source: PhosphoSitePlus regulatory sites

Modified sites with a known effect (2):
- S447 phosphorylation: TPCKVQPsPTVHTKE | function: phosphorylation | note: CDK1 phosphorylation at S447 primes TTK phosphorylation at T449 | PMID 34013668
- T449 phosphorylation: CKVQPSPtVHTKEAL | function: molecular association, regulation; protein conformation | protein binding: Mad1 (induced) | PMID 34013668

Protein: Bub1 (BUB1, mitotic checkpoint serine/threonine kinase)
Protein type: Cell cycle regulation; EC 2.7.11.1; KINASE; Kinase, protein; Protein kinase, Other; Protein kinase, Ser/Thr (non-receptor)
UniProt: O08901
